VAMP3 (vesicle-associated membrane protein 3 (cellubrevin))
Signalling relations curated in SPIKE. Organism: Homo sapiens.

Downstream: VAMP3 activates (+) the regulation of the regulation of Amphisome by Autophagosome by MVB, acting on MVB. vSNARE promotes fusion [Fader 2009, PMID 19781582]
Interacts with: VHL (Y2H) [PMID 17145710]; EIF1B (Y2H) [PMID 17145710]; NELFE (IP) [PMID 16169070]; IKBKE (Y2H) [PMID 17145710]; STX4 (IP) [PMID 16189514]; PRKAB1 (Y2H) [PMID 17145710]; SNAP23 (IP) [PMID 16189514]; EPB41 (Y2H) [PMID 17145710]; DDB1 (IP) [PMID 16169070]